Candidate Homo sapiens genes, from OCR of the figure and alias matching: ATRIP, LRRK1, LIMK1, GNB2, SMAD1, PIAS1, CCND3, PIH1D1, MAPK14, RBL2, MRPL52, KGD4, CD53, MRPL42, TSPAN14, ANAPC10, TMEM63A, MRPS16, NEDD4L

Caption: Protein–protein interaction networks associated with the proteomic profiles differentially modulated in AML cells in response to treatment with 40 µM of CIGB-300. Proteins are shown as yellow circles and clusters identified with the MCODE algorithm are highlighted with different edge colors. For each cluster, the related biological process or pathway according to annotations gathered from Gene Ontology (GO), Reactome (R-HSA), or WikiPathways (WP) databases are indicated.
Paper: CIGB-300-Regulated Proteome Reveals Common and Tailored Response Patterns of AML Cells to CK2 Inhibition. Mauro Rosales, et al. Front Mol Biosci. 2022;9:834814. PMC8962202, F3
Pathway figure: CIGB-300-Regulated Proteome Reveals Common and Tailored Response Patterns of AML Cells to CK2 Inhibition
